LIN28A: pathway-derived functional interactions
Reactome functional interaction network. Organism: Homo sapiens.

- LIN28A is acted on by [expression control] REST, SIN3A.